Sox5 (MGI:MGI:98367)
GO-CAM causal activity model. Organism: Mus musculus.

Annotated activities:
- Sox5 has DNA-binding transcription factor activity [genetic interaction: PMID 9755172]
- Sox5 has DNA-binding transcription factor activity, RNA polymerase II-specific [direct assay: PMID 22344693]
- Sox5 has RNA polymerase II cis-regulatory region sequence-specific DNA binding; input Col2a1 [direct assay: PMID 9755172]
- Sox5 acts causally upstream of or within oligodendrocyte differentiation [mutant phenotype: PMID 17084361]
- Sox5 acts causally upstream of or within central nervous system neuron differentiation (results in acquisition of features of neuron) [genetic interaction: PMID 18215621]
- Sox5 acts causally upstream of or within positive regulation of transcription by RNA polymerase II (input Col2a1) [genetic interaction: PMID 9755172]
- Sox5 acts causally upstream of or within cartilage development (results in development of thoracic vertebral cartilage condensation) [genetic interaction: PMID 15634692]
- Sox5 acts causally upstream of or within cell fate commitment (occurs in thoracic vertebral cartilage condensation) [genetic interaction: PMID 15634692]
- Sox5 acts causally upstream of or within negative regulation of DNA-templated transcription [direct assay: PMID 17084361]
- Sox5 acts causally upstream of or within positive regulation of transcription by RNA polymerase II [direct assay: PMID 20668334]
- Sox5 acts causally upstream of or within regulation of timing of neuron differentiation [mutant phenotype: PMID 18215621]
- Sox5 acts causally upstream of or within in utero embryonic development [mutant phenotype: PMID 17084361]
- Sox5 has protein binding; input Pou5f1 [physical interaction: PMID 22344693]
- Sox5 has protein binding; input Sox6 [physical interaction: PMID 17084361, PMID 9755172]
- Sox5 has transcription cis-regulatory region binding [direct assay: PMID 17084361, PMID 20668334]
Other statements:
- Sox5 (located in nucleus (part of chondrocyte)) [direct assay: PMID 9755172]
- Sox5 (located in nucleus) [direct assay: PMID 20668334]
- Sox5 (part of transcription regulator complex) [direct assay: PMID 22344693]